Organism: Homo sapiens

Regulation collected from pathway and interaction resources:
- CASK (Peripheral plasma membrane protein CASK) activates [this gene product] [HINT, HPRD, Lit-BM-17, PhosphoPoint, SIGNOR, SPIKE; PMID 10749215, 11377421, 15066269]
- CSNK1G1 (Casein kinase I isoform gamma-1) activates [this gene product] [CA1, Cui2007, Wang; PMID 10749215]
- hsa-miR-101-3p targets the mRNA of [this gene product] [miRTarBase; PMID 33955520]

Intercellular roles and location: intracellular

Target: TBR1
Identifier: Q16650
Protein name: T-box brain protein 1